Text mining of the figure suggests these Homo sapiens genes: CTNNB1, GSK3A, APC, FAS, CEBPA

Caption: Schematic diagram showing D and DA on adipocyte differentiation through GSK-3β/β-catenin signaling in ASCs. Treatment of D and DA on ASCs increases the expression and nuclear translocation of β-catenin. Upregulation of β-catenin is mediated through inhibitory phosphorylation of GSK-3β (S9) by ERK. Overall, activated β-catenin by D and DA suppresses adipogenic markers, C/EBPα and PPARγ.
Paper: Decursin and Decursinol Angelate Suppress Adipogenesis through Activation of β-catenin Signaling Pathway in Human Visceral Adipose-Derived Stem Cells. In Sil Park, et al. Nutrients. 2020 Jan;12(1):13. PMC7020042, F6
Pathway figure: Schematic diagram showing D and DA on adipocyte differentiation through GSK-3B/Beta-catenin signaling in ASCs
